Organism: Homo sapiens
Category: Metabolite Pathway / Drug Metabolism

Steps:
1. Felodipine => Voltage-depenent L-type calcium channel (CACNA2D2, CACNA1C, CACNB1); in Cell Membrane

Proteins:
Voltage-dependent L-type calcium channel subunit beta-1 (CACNB1, Q02641); Voltage-dependent calcium channel subunit alpha-2/delta-2 (CACNA2D2, Q9NY47); Voltage-dependent L-type calcium channel subunit alpha-1C (CACNA1C, Q13936)

Metabolites:
Felodipine

Summary:
Felodipine is a medication used to treat hypertension (high blood pressure). Untreated hypertension can lead to a heart attack, heart disease or stroke. High sodium intake can contribute to hypertension. Felodipine works by blocking calcium channels in vascular smooth muscle cells, stabilizing these voltage-gated L-type calcium channels, which will stop calcium-dependent myocyte vasoconstriction. This widens the blood vessels, allowing for more blood to pass through, lowering blood pressure. When used to treat angina, felodipine acts through improving the amount of blood pumping to the heart. Hypertension is a very common condition in North America, and can be managed with medication, diet and a healthy lifestyle. This pathway depicts the pharmacological action of felodipine on arterial smooth muscle cells. Felodipine decreases arterial smooth muscle contractility and subsequent vasoconstriction by inhibiting the influx of calcium ions through L-type calcium channels. Calcium ions entering the cell through these channels bind to calmodulin. Calcium-bound calmodulin then binds to and activates myosin light chain kinase (MLCK). Activated MLCK catalyzes the phosphorylation of the regulatory light chain subunit of myosin, a key step in muscle contraction. Signal amplification is achieved by calcium-induced calcium release from the sarcoplasmic reticulum through ryanodine receptors. Inhibition of the initial influx of calcium decreases the contractile activity of arterial smooth muscle cells and results in vasodilation. The vasodilatory effects of felodipine result in an overall decrease in blood pressure. Felodipine may be used to treat mild to moderate essential hypertension. .

References:
PMID 1316612, PMID 8392192, PMID 7959794, PMID 9880589, PMID 10766861, PMID 10762351, PMID 1385409, PMID 1309651, PMID 7916667

Pathway: Felodipine Metabolism Pathway (SMP0000619, PW000595)